MNXR172469: 14633

Reaction: Na(+) (MNXM27) [side 1] + L-serine (MNXM737787) [side 2] = Na(+) (MNXM27) [side 2] + L-serine (MNXM737787) [side 1]
Mass and charge balanced. Transport between compartments.
Compounds:
- Na(+) (MNXM27; chebi:29101), Na, charge 1, SMILES [Na+]
- L-serine (MNXM737787; chebi:33384), C3H7NO3, charge 0, SMILES [NH3+][C@@H](CO)C(=O)[O-]

The same reaction in each source database:
- SABIO-RK 14633#2 (14633): Na+ [inside] + L-Serine [outside] <=> Na+ [outside] + L-Serine [inside]
